Curated chemical-gene interactions, Comparative Toxicogenomics Database
Organism: Homo sapiens

The compound results in increased expression of protein:
- PRL (PMID 6363397)

Interactions in context:
- CYP3A4 results in increased chemical synthesis of the compound (PMID 21826677)

Effects on cell and tissue processes:
- the compound affects regulation of blood pressure, in Cardiovascular System (PMID 8436156)

Compound: Amoxapine (MeSH D000657)
